Pathway figure: Reprogramming glucose metabolism in cancer: can it be exploited for cancer therapy?
Paper: Reprogramming glucose metabolism in cancer: can it be exploited for cancer therapy?. Nissim Hay. Nat Rev Cancer. ;16(10):635-649. PMC5516800, F3
Candidate Homo sapiens genes, from OCR of the figure and alias matching: PHGDH, SHMT1, PSAT1, MTHFD1

Caption: 3-phosphoglycerate (3PG) generated by glycolysis provides the initial substrate for serine biosynthesis. In the first step in the serine biosynthesis pathway, 3PG is oxidized by phosphoglycerate dehydrogenase (PHGDH) in a reaction that consumes NAD+. The second step is catalysed by phosphoserine aminotransferase (PSAT1) in a reaction that is coupled to deamination of glutamate (Glu) to α-ketoglutarate (α-KG). The last step is catalysed by phosphoserine phosphatase (PSP). The conversion of serine to glycine generates 5,10-methylenetetrahydrofolate (CH2-THF), which is then used in folate metabolism and in the methionine cycle. Glycine is used to generate glutathione (GSH), and together with ribose-5-phosphate (Rib-5P) to generate purines. The folate pathway can generate NADPH, and 10-formyl-THF (10-CHO-THF). 10-CHO-THF together with Rib-5P and glycine participates in the generation of purines. Demethylation of 5-methyl-THF (CH3-THF) contributes one carbon to the methionine cycle by the methylation of homocysteine (Hcys) to generate methionine (Met). Methionine is converted into S-adenosylmethionine (SAM) and is used by methyltransferases. Demethylation of SAM generates S-adenosylhomocysteine (SAH), which is converted back into Hcys by deadenylation. The thickness of the arrows indicatesrelative flux. 1,3BPG, 1,3-bisphosphoglycerate; 3P-HydPyr, 3-phosphohydroxypyruvate; 3P-serine, 3-phosphoserine; CH-THF, 5,10 methenyl-THF; F1,6BP, fructose-1,6-bisphosphate; F6P, fructose-6-phosphate; G3P, glyceraldehyde-3-phosphate; G6P, glucose-6-phosphate; MTHFD1, methylenetetrahydrofolate dehydrogenase 1; PPP, pentose phosphate pathway; SHMT1, serine hydroxymethyltransferase 1.
